Antibacterial innate immune response in the intestine via MAPK cascade (C. elegans)
GO-CAM causal activity model. Organism: Caenorhabditis elegans.
Gene products: atf-7, dkf-2, kgb-1, nsy-1, pmk-1, sek-1, sysm-1, tir-1, tpa-1, vhp-1

Activities:
1. MAP kinase tyrosine/serine/threonine phosphatase activity, enabled by vhp-1 [direct assay: PMID 15116070]
   input: pmk-1 [PMID 15256594, PMID 22554143]
   occurs in: cytoplasm [PMID 15116070]
   part of: negative regulation of defense response to bacterium [PMID 22554143]
   directly negatively regulates (-) step 9 (pmk-1 MAP kinase activity) [mutant phenotype: PMID 15256594, PMID 22554143]; step 2 (kgb-1 protein binding) [mutant phenotype: PMID 22554143]
2. protein binding, enabled by kgb-1 [physical interaction: PMID 12435362, PMID 23437011]
   occurs in: cytoplasm [PMID 17699606]
   part of: negative regulation of protein localization to nucleus [PMID 22554143]
3. signaling adaptor activity, enabled by tir-1 [direct assay: PMID 15625192]
   occurs in: cytoplasm [PMID 15625192]
   part of: antibacterial innate immune response [PMID 19837372]
   directly positively regulates (+) step 4 (nsy-1 MAP kinase kinase kinase activity) [mutant phenotype: PMID 15123841] (ES (PMID:15625192): A weak interaction between Flag-tagged TIR-1 and T7-tagged NSY-1 could be detected, but this interaction appeared inefficient compared to the TIR-1/UNC-43 interaction (data not shown).)
4. MAP kinase kinase kinase activity, enabled by nsy-1 [direct assay: PMID 11751572]
   input: sek-1 [PMID 11751572]
   occurs in: cytoplasm [PMID 15625192]
   part of: antibacterial innate immune response [PMID 12142542]
   directly positively regulates (+) step 5 (sek-1 MAP kinase kinase activity) [mutant phenotype: PMID 12142542]
5. MAP kinase kinase activity, enabled by sek-1 [direct assay: PMID 11751572]
   input: pmk-1 [PMID 12142542]
   occurs in: cytoplasm [GO_REF:0000033]
   part of: antibacterial innate immune response [PMID 12142542]
   directly positively regulates (+) step 9 (pmk-1 MAP kinase activity) [mutant phenotype: PMID 12142542]
6. protein serine/threonine kinase activity, enabled by tpa-1 [biological aspect of ancestor, evidence, mutant phenotype: GO_REF:0000002, GO_REF:0000033, PMID 23072806]
   part of: positive regulation of antimicrobial peptide production (part of antibacterial innate immune response) [PMID 22470487]
   directly positively regulates (+) step 8 (dkf-2 protein serine/threonine kinase activity) [genetic interaction: PMID 19371715]
7. molecular function not specified
   part of: detection of bacterium
   directly positively regulates (+) step 8 (dkf-2 protein serine/threonine kinase activity)
8. protein serine/threonine kinase activity, enabled by dkf-2 [direct assay: PMID 17728253]
   occurs in: cytoplasmic side of plasma membrane [PMID 17728253]
   part of: antibacterial innate immune response [PMID 19371715]
   directly positively regulates (+) step 9 (pmk-1 MAP kinase activity) [mutant phenotype: PMID 19371715]
9. MAP kinase activity, enabled by pmk-1 [direct assay: PMID 20369020]
   input: atf-7 [PMID 20369020]
   occurs in: cytosol [PMID 20133945]
   part of: antibacterial innate immune response [PMID 12142542]
   directly positively regulates (+) step 10 (atf-7 DNA-binding transcription factor activity, RNA polymerase II-specific) [direct assay: PMID 20369020]
10. DNA-binding transcription factor activity, RNA polymerase II-specific, enabled by atf-7 [sequence similarity: PMID 20369020]
   occurs in: nucleus [PMID 20369020]
   part of: antibacterial innate immune response [PMID 20369020]
   directly negatively regulates (-) step 11 (sysm-1 activity) [mutant phenotype: PMID 19837372, PMID 20369020]
11. activity of sysm-1 [no data found: GO_REF:0000015]
   occurs in: extracellular region [PMID 17096597]
   part of: antibacterial innate immune response [PMID 17096597]